Biosynthesis of toyocamycin in Streptomyces diastatochromogenes

Organism: Streptomyces diastatochromogenes (NCBI taxon 42236)
Biosynthetic class: other
Locus: KY022432.1
Annotation: completeness unknown, quality questionable.

Compounds
- toyocamycin: C12H13N5O4, 291.0968 Da; SMILES NC1=NC=NC2=C1C(=CN2[C@@H]1O[C@H](CO)[C@@H](O)[C@H]1O)C#N; bioactivity: antifungal, cytotoxic

Genes, in cluster order
- toyA (APT68170.1; 958 aa, + strand): ToyA. predicted role: regulatory
- toyM (APT68169.1; 238 aa, + strand): ToyM. predicted role: biosynthetic, additional; domains Asn_synthase
- toyI (APT68171.1; 232 aa, - strand): ToyI. predicted role: biosynthetic, additional
- toyH (APT68172.1; 173 aa, - strand): ToyH
- toyG (APT68173.1; 351 aa, - strand): ToyG
- toyF (APT68174.1; 461 aa, - strand): ToyF. predicted role: biosynthetic, additional
- toyE (APT68175.1; 381 aa, - strand): ToyE
- toyD (APT68176.1; 198 aa, - strand): ToyD
- toyC (APT68177.1; 209 aa, - strand): ToyC. predicted role: biosynthetic, additional; domains Fer4_12, PF04055
- toyB (APT68178.1; 120 aa, - strand): ToyB. predicted role: biosynthetic; domains ToyB

References: PMID 26790416